Phenylalanine, tyrosine, and tryptophan biosynthesis (aromatic amino acids) in Saccharomyces cerevisiae S288C
Subsystem of OptFlux repository model iIN800, a genome-scale metabolic model of Saccharomyces cerevisiae S288C. It holds 53 reactions and 29 genes.

reaction | equation | compartment | EC | gene rule | PMID
YDR287W: Inositol monophosphatase 2 | 1D-myo-inositol 3-phosphate_C6H13O9P → myo-inositol_C6H12O6 + phosphate_H3O4P | cytosol | 3.1.3.25 | INM2 | -
ALD2: Aldehyde dehydrogenase [NAD(P)+] 1 | acetaldehyde_C2H4O + NAD(+)_C21H27N7O14P2 → acetate_C2H4O2 + NADH_C21H29N7O14P2 | cytosol | 1.2.1.5 | ALD2 | -
ALD3: Aldehyde dehydrogenase [NAD(P)+] 2 | acetaldehyde_C2H4O + NAD(+)_C21H27N7O14P2 → acetate_C2H4O2 + NADH_C21H29N7O14P2 | cytosol | 1.2.1.5 | ALD3 | -
ALD4_2: Potassium-activated aldehyde dehydrogenase, mitochondrial | acetaldehyde_C2H4O + NADP(+)_C21H28N7O17P3 → acetate_C2H4O2 + NADPH_C21H30N7O17P3 | mitochondria | 1.2.1.3 | ALD4 | -
ALD4_1: Potassium-activated aldehyde dehydrogenase, mitochondrial | NAD(+)_C21H27N7O14P2 + acetaldehyde_C2H4O → acetate_C2H4O2 + NADH_C21H29N7O14P2 | mitochondria | 1.2.1.3 | ALD4 | -
AMD2_3: Probable amidase | indole-3-acetamide_C10H10N2O → NH3_H3N + indole-3-acetate_C10H9NO2 | cytosol | 3.5.1.4 | AMD2 | -
AMD2_2: Probable amidase | 2-phenylacetamide_C8H9NO → phenylacetic acid_C8H8O2 + NH3_H3N | cytosol | 3.5.1.4 | AMD2 | -
U61_: Diamine transaminase | spermidine_C7H19N3 + acetyl-CoA_C23H38N7O17P3S → coenzyme A_C21H36N7O16P3S + N1-acetylspermidine_C9H21N3O | cytosol | 2.6.1.29 | - | -
U62_: Polyamine oxidase | oxygen + N1-acetylspermidine_C9H21N3O → N-acetylputrescine_C6H14N2O + hydrogen peroxide_H2O2 + 3-aminopropanal_C3H7NO | cytosol | 1.5.3.11 | - | -
CTA1: Peroxisomal catalase A | 2 hydrogen peroxide_H2O2 → oxygen | cytosol | 1.11.1.6 | CTA1 | -
CTT1: Catalase T | 2 hydrogen peroxide_H2O2 → oxygen | cytosol | 1.11.1.6 | CTT1 | -
U63_: Polyamine oxidase | oxygen + N-acetylputrescine_C6H14N2O → 4-aminobutanal_C4H9NO + hydrogen peroxide_H2O2 + 3-aminopropanal_C3H7NO | cytosol | 1.5.3.11 | - | -
ARO3: Phospho-2-keto-3-deoxyheptonate aldolase | phosphoenolpyruvate_C3H5O6P + D-erythrose 4-phosphate_C4H9O7P → 2-dehydro-3-deoxy-D-arabino-heptonate 7-phosphate_C7H13O10P + phosphate_H3O4P | cytosol | 2.5.1.54 | ARO3 | -
ARO1_1: 3-dehydroquinate synthase | 2-dehydro-3-deoxy-D-arabino-heptonate 7-phosphate_C7H13O10P → phosphate_H3O4P + 3-dehydroquinate_C7H10O6 | cytosol | 4.2.3.4 | ARO1 | -
ARO1_2: 3-dehydroquinate dehydratase | 3-dehydroquinate_C7H10O6 → 3-dehydroshikimate_C7H8O5 | cytosol | 4.2.1.10 | ARO1 | -
ARO1_3: Shikimate dehydrogenase | 3-dehydroshikimate_C7H8O5 + NADPH_C21H30N7O17P3 → shikimate_C7H10O5 + NADP(+)_C21H28N7O17P3 | cytosol | 1.1.1.25 | ARO1 | -
ALD6: Magnesium-activated aldehyde dehydrogenase, cytosolic | acetaldehyde_C2H4O + NADP(+)_C21H28N7O17P3 → acetate_C2H4O2 + NADPH_C21H30N7O17P3 | cytosol | 1.2.1.3 | ALD6 | -
YBL098W: Kynurenine 3-monooxygenase | oxygen + NADPH_C21H30N7O17P3 + L-kynurenine_C10H12N2O3 → 3-hydroxykynurenine_C10H12N2O4 + NADP(+)_C21H28N7O17P3 | cytosol | 1.14.13.9 | BNA4 | -
YLR231C_2: Kynureninase | 3-hydroxykynurenine_C10H12N2O4 → L-alanine_C3H7NO2 + 3-hydroxyanthranilate_C7H7NO3 | cytosol | 3.7.1.3 | BNA5 | -
BNA1: 3-hydroxyanthranilate 3,4-dioxygenase | oxygen + 3-hydroxyanthranilate_C7H7NO3 → 2-amino-3-carboxymuconate semialdehyde_C7H7NO5 | cytosol | 1.13.11.6 | BNA1 | -
U54_: Picolinic acid decarboxylase | 2-amino-3-carboxymuconate semialdehyde_C7H7NO5 → 2-aminomuconic 6-semialdehyde_C6H7NO3 + CO2_CO2 | cytosol | 4.1.1.45 | - | -
U55_: Hypothetical enzyme | 2-aminomuconic 6-semialdehyde_C6H7NO3 + NAD(+)_C21H27N7O14P2 → NADH_C21H29N7O14P2 + 2-aminomuconate_C6H7NO4 | cytosol | 1.2.1.32 | - | -
U56_: Hypothetical enzyme | 2-aminomuconate_C6H7NO4 + NADPH_C21H30N7O17P3 → 2-oxoadipate_C6H8O5 + NH3_H3N + NADP(+)_C21H28N7O17P3 | cytosol | 1.5.1.- | - | -
TYR1: Prephenate dehydrogenase [NADP+] | prephenate_C10H10O6 + NADP(+)_C21H28N7O17P3 → NADPH_C21H30N7O17P3 + 3-(4-hydroxyphenyl)pyruvate_C9H8O4 + CO2_CO2 | cytosol | 1.3.1.13 | TYR1 | -
U57_: 4-hydroxyphenylpyruvate dioxygenase | oxygen + 3-(4-hydroxyphenyl)pyruvate_C9H8O4 → CO2_CO2 + homogentisate_C8H8O4 | cytosol | 1.3.11.27 | - | -
U58_: Homogentisate 1,2-dioxygenase | oxygen + homogentisate_C8H8O4 → 4-maleylacetoacetate_C8H8O6 | cytosol | 1.13.11.5 | - | -
U59_: Maleyl-acetoacetate isomerase | 4-maleylacetoacetate_C8H8O6 → 4-fumarylacetoacetate_C8H8O6 | cytosol | 5.2.1.2 | - | -
U60_: Fumarylacetoacetase | 4-fumarylacetoacetate_C8H8O6 → acetoacetate_C4H6O3 + fumarate_C4H4O4 | cytosol | 3.7.1.2 | - | -
AAT2_2: Aspartate aminotransferase, cytoplasmic | 3-(4-hydroxyphenyl)pyruvate_C9H8O4 + L-glutamate_C5H9NO4 ⇌ L-tyrosine_C9H11NO3 + 2-oxoglutarate_C5H6O5 | cytosol | 2.6.1.1 | AAT2 | -
AAT1_2: Aspartate aminotransferase, mitochondrial | 3-(4-hydroxyphenyl)pyruvate_C9H8O4 + L-glutamate_C5H9NO4 ⇌ L-tyrosine_C9H11NO3 + 2-oxoglutarate_C5H6O5 | cytosol | 2.6.1.1 | AAT1 | -
ARO9_1: Aromatic amino acid aminotransferase 2 | phenylpyruvate_C9H8O3 + L-glutamate_C5H9NO4 ⇌ L-phenylalanine_C9H11NO2 + 2-oxoglutarate_C5H6O5 | cytosol | 2.6.1.- | ARO9 | -
ARO9_2: Aromatic amino acid aminotransferase 2 | 3-(4-hydroxyphenyl)pyruvate_C9H8O4 + L-glutamate_C5H9NO4 → L-tyrosine_C9H11NO3 + 2-oxoglutarate_C5H6O5 | cytosol | 2.6.1.- | ARO9 | -
ARO8: Aromatic amino acid aminotransferase 1 | 3-(4-hydroxyphenyl)pyruvate_C9H8O4 + L-glutamate_C5H9NO4 → L-tyrosine_C9H11NO3 + 2-oxoglutarate_C5H6O5 | cytosol | 2.6.1.- | ARO8 | -
ARO1_4: Shikimate kinase | shikimate_C7H10O5 + ATP_C10H16N5O13P3 → shikimate 3-phosphate_C7H11O8P + ADP_C10H15N5O10P2 | cytosol | 2.7.1.71 | ARO1 | -
ARO1_5: 3-phosphoshikimate 1-carboxyvinyltransferase | shikimate 3-phosphate_C7H11O8P + phosphoenolpyruvate_C3H5O6P → phosphate_H3O4P + 5-O-(1-carboxyvinyl)-3-phosphoshikimate_C10H13O10P | cytosol | 2.5.1.19 | ARO1 | -
ARO2: Chorismate synthase | 5-O-(1-carboxyvinyl)-3-phosphoshikimate_C10H13O10P → phosphate_H3O4P + chorismate_C10H10O6 | cytosol | 4.2.3.5 | ARO2 | -
TRP2_1: Anthranilate synthase component 1 | chorismate_C10H10O6 + L-glutamine_C5H10N2O3 → anthranilate_C7H7NO2 + pyruvate_C3H4O3 + L-glutamate_C5H9NO4 | cytosol | 4.1.3.27 | TRP2 | -
TRP4: Anthranilate phosphoribosyltransferase | anthranilate_C7H7NO2 + 5-phospho-alpha-D-ribose 1-diphosphate_C5H13O14P3 → N-(5-phospho-D-ribosyl)anthranilate_C12H16NO9P + diphosphate_H4O7P2 | cytosol | 2.4.2.18 | TRP4 | -
TRP1: N-(5'-phosphoribosyl)anthranilate isomerase | N-(5-phospho-D-ribosyl)anthranilate_C12H16NO9P → 1-(2-carboxyphenylamino)-1-deoxy-D-ribulose 5-phosphate_C12H16NO9P | cytosol | 5.3.1.24 | TRP1 | -
TRP3_2: Indole-3-glycerol phosphate synthase | 1-(2-carboxyphenylamino)-1-deoxy-D-ribulose 5-phosphate_C12H16NO9P → 1-(indol-3-yl)glycerol 3-phosphate_C11H14NO6P + CO2_CO2 | cytosol | 4.1.1.48 | TRP3 | -
TRP5: Tryptophan synthase | L-serine_C3H7NO3 + 1-(indol-3-yl)glycerol 3-phosphate_C11H14NO6P → D-glyceraldehyde 3-phosphate_C3H7O6P + L-tryptophan_C11H12N2O2 | cytosol | 4.2.1.20 | TRP5 | -
YJR078W: Indoleamine 2,3-dioxygenase family protein | oxygen + L-tryptophan_C11H12N2O2 → L-formylkynurenine_C11H12N2O4 | cytosol | 1.13.11.- | BNA2 | -
U53_: Kynurenine formamidase | L-formylkynurenine_C11H12N2O4 → formate_CH2O2 + L-kynurenine_C10H12N2O3 | cytosol | 3.5.1.9 | - | -
YLR231C_1: Kynureninase | L-kynurenine_C10H12N2O3 → anthranilate_C7H7NO2 + L-alanine_C3H7NO2 | cytosol | 3.7.1.3 | BNA5 | -
TRP3_3: Anthranilate synthase component 2 | chorismate_C10H10O6 → 4-hydroxybenzoate_C7H6O3 + pyruvate_C3H4O3 | cytosol | - | TRP3 | -
ARO7: Chorismate mutase | chorismate_C10H10O6 → prephenate_C10H10O6 | cytosol | 5.4.99.5 | ARO7 | -
PHA2: Prephenate dehydratase | prephenate_C10H10O6 → phenylpyruvate_C9H8O3 + CO2_CO2 | cytosol | 4.2.1.51 | PHA2 | -
U52_: Prephanate dehydrogenase | prephenate_C10H10O6 + NAD(+)_C21H27N7O14P2 → NADH_C21H29N7O14P2 + 3-(4-hydroxyphenyl)pyruvate_C9H8O4 + CO2_CO2 | cytosol | 1.3.1.12 | - | -
TRP3_1: Glutamine amidotransferase | chorismate_C10H10O6 + L-glutamine_C5H10N2O3 → anthranilate_C7H7NO2 + pyruvate_C3H4O3 + L-glutamate_C5H9NO4 | cytosol | 4.1.3.27 | TRP3 | -
ARO4: Phospho-2-keto-3-deoxyheptonate aldolase | phosphoenolpyruvate_C3H5O6P + D-erythrose 4-phosphate_C4H9O7P → 2-dehydro-3-deoxy-D-arabino-heptonate 7-phosphate_C7H13O10P + phosphate_H3O4P | cytosol | 2.5.1.54 | ARO4 | -
U64_: Diamine transaminase | spermine_C10H26N4 + acetyl-CoA_C23H38N7O17P3S → coenzyme A_C21H36N7O16P3S + N1-acetylspermine_C12H28N4O | cytosol | 2.6.1.29 | - | -
U65_: Polyamine oxidase | oxygen + N1-acetylspermine_C12H28N4O → hydrogen peroxide_H2O2 + 3-aminopropanal_C3H7NO + N1-acetylspermidine_C9H21N3O | cytosol | 1.5.3.11 | - | -
ALD5_1: Aldehyde dehydrogenase 5, mitochondrial | acetaldehyde_C2H4O + NADP(+)_C21H28N7O17P3 → acetate_C2H4O2 + NADPH_C21H30N7O17P3 | mitochondria | 1.2.1.3 | ALD5 | -

Genes: INM2, TRP5, TRP4, TRP1, PHA2, ALD2, ALD3, ALD6, ALD4, BNA5, BNA4, AAT2, ARO9, TRP2, AMD2, TYR1, AAT1, CTA1, TRP3, ARO7, ARO8, ARO2, ARO3, ARO4, ARO1, BNA2, CTT1, BNA1, ALD5